MNXR156282: CDP-ethanolamine: diacylglycerol ethanolamine phosphotransferase (18:0/16:0)

Reaction: 1,2-Diacyl-sn-glycerol(18:0/16:0) (MNXM1091533) + CDP-ethanolamine (MNXM1103456) = Phosphatidylethanolamine(18:0/16:0) (MNXM1093867) + CMP (MNXM1103302)
Not balanced or not checked.
Compounds:
- 1,2-Diacyl-sn-glycerol(18:0/16:0) (MNXM1091533; biggM:12dgr180160)
- CDP-ethanolamine (MNXM1103456; chebi:57876), C11H19N4O11P2, charge -1, SMILES NC1=NC(=O)N([C@@H]2O[C@H](COP(=O)([O-])OP(=O)([O-])OCC[NH3+])[C@@H](O)[C@H]2O)C=C1
- Phosphatidylethanolamine(18:0/16:0) (MNXM1093867; biggM:pe180160)
- CMP (MNXM1103302; chebi:60377), C9H12N3O8P, charge -2, SMILES NC1=NC(=O)N([C@@H]2O[C@H](COP(=O)([O-])[O-])[C@@H](O)[C@H]2O)C=C1

The same reaction in each source database:
- BiGG ETHAPT_STC_PALM_c (CDP-ethanolamine: diacylglycerol ethanolamine phosphotransferase (18:0/16:0)): CMP C9H12N3O8P + H+ + Phosphatidylethanolamine(18:0/16:0) = CDPethanolamine C11H19N4O11P2 + 1,2-Diacyl-sn-glycerol(18:0/16:0)
